Automatic matches of the figure's words to Homo sapiens gene names (unchecked): PIEZO1, MST1, HDAC5, SOST, LRP5, LRP6
Automatic matches of the figure's words to Mus musculus gene names (unchecked): Piezo1, Mst1, Hdac5, Sost, Lrp5, Lrp6

Caption: Mechanotransduction regulating regenerative responses. The signaling transduction of exercise-induced regeneration are generally initiated by mechanical signals. A series of membrane receptors or channels can respond to mechanical signals, thereby converting mechanical signals into chemical molecular signals. Piezo1 channels, working as non-selective cationic channels, sense the exercise-induced stress, converting into mechanical stress-evoked Ca2+signaling. Integrin-based adhesion complex activates FAK, promoting YAP/TAZ translocation via inhibiting Hippo signaling. FAK can drive HDAC5 nuclear translocation and suppress SOST. Integrins or Piezo channels activate the transcription of ligands of Notch receptor in sending cell, triggering Notch signaling of receiving cell. Wnt/β-catenin pathway is important in osteogenesis, which can be inhibited by SOST. Connexin 43 responds to the mechanotransduction for cell-to-cell communication. Created with BioRender
Paper: Molecular mechanisms of exercise contributing to tissue regeneration. Jibao Chen, et al. Signal Transduct Target Ther. 2022;7:383. PMC9709153, F2
Pathway figure: Molecular mechanisms of exercise contributing to tissue regeneration
